Pathway figure: Disrupting the plastidic iron-sulfur cluster biogenesis pathway in Toxoplasma gondii has pleiotropic effects irreversibly impacting parasite viability
Paper: Disrupting the plastidic iron-sulfur cluster biogenesis pathway in Toxoplasma gondii has pleiotropic effects irreversibly impacting parasite viability. Eléa A. Renaud, et al. J Biol Chem. 2022 Aug;298(8):102243. PMC9386495, F9
Text mining of the figure suggests these Homo sapiens genes: MT-TA, LIPA, KLHL27, GPI

Caption: Schematic representation of the main cellular pathways that depend on apicoplast Fe-S proteins. For selected apicoplast-located Fe-S proteins, squared red numbers represent CRISPR fitness score of the corresponding gene (genes that contribute to in vitro parasite fitness are represented by negative scores; values below −2.5 highlight increasing likelihood of being essential). CoA, coenzyme A; dol-P, dolichol phosphate; DMAPP, dimethylallyl diphosphate; FASII, fatty acid synthesis type II; Fd, ferredoxin; Fe-S, iron-sulfur; FPP, farnesyl diphosphate; GPP, geranyl diphosphate; GGPP, geranylgeranyl diphosphate; GPI, glycosylphosphatidylinositol; IPP, isopentenyl diphosphate; IspG/IspH, oxidoreductases catalyzing the last two steps of IPP/DMAPP synthesis; LipA, lipoyl synthase; PDH-E2, E2 subunit of the pyruvate dehydrogenase complex.
